20S,23-dihydroxycholecalciferol + 2 reduced [adrenodoxin] + O2 + 2 H(+) = 20S,23,25-trihydroxycholecalciferol + 2 oxidized [adrenodoxin] + H2O
Rhea reaction RHEA:49396

Left side:
- 20S,23-dihydroxycholecalciferol [(20S,23)-dihydroxyvitamin D3]: CHEBI:91306; formula C27H44O3, charge 0; SMILES C=C1CC[C@H](O)C/C1=C/C=C1\CCC[C@@]2(C)[C@H]1CC[C@@H]2[C@@](C)(O)CC(O)CC(C)C
- O2 [dioxygen]: CHEBI:15379; formula O2, charge 0; SMILES O=O
- 2 x reduced [adrenodoxin]: GENERIC:9998; reactive part [2Fe-2S](1+) (CHEBI:33738)
- 2 x H(+) [hydron]: CHEBI:15378; formula H, charge 1; SMILES [H+]
Right side:
- 20S,23,25-trihydroxycholecalciferol [(20S,23,25)-trihydroxyvitamin D3]: CHEBI:91308; formula C27H44O4, charge 0; SMILES C=C1CC[C@H](O)C/C1=C/C=C1\CCC[C@@]2(C)[C@H]1CC[C@@H]2[C@@](C)(O)CC(O)CC(C)(C)O
- H2O [water]: CHEBI:15377; formula H2O, charge 0; SMILES O
- 2 x oxidized [adrenodoxin]: GENERIC:9999; reactive part [2Fe-2S](2+) (CHEBI:33737)
Reaction SMILES (left to right): [H][C@]1([C@@](C)(O)CC(O)CC(C)C)CC[C@@]2([H])/C(=C/C=C3/C[C@@H](O)CCC3=C)CCC[C@]12C.S1[Fe]S[Fe+]1.S1[Fe]S[Fe+]1.O=O.[H+].[H+]>>[H][C@]1([C@@](C)(O)CC(O)CC(C)(C)O)CC[C@@]2([H])/C(=C/C=C3/C[C@@H](O)CCC3=C)CCC[C@]12C.S1[Fe+]S[Fe+]1.S1[Fe+]S[Fe+]1.[H]O[H]
Status: approved, chemically balanced.

Enzymes curated in Swiss-Prot (3 proteins, 3 organisms):
- Homo sapiens (Human): CYP24A1, 1,25-dihydroxyvitamin D(3) 24-hydroxylase, mitochondrial (Q07973; physiological direction left-to-right; experimental; PMID:25727742)
- Rattus norvegicus (Rat): Cyp24a1, 1,25-dihydroxyvitamin D(3) 24-hydroxylase, mitochondrial (Q09128; physiological direction left-to-right; experimental; PMID:25727742)
- Mus musculus (Mouse): Cyp24a1, 1,25-dihydroxyvitamin D(3) 24-hydroxylase, mitochondrial (Q64441; physiological direction left-to-right; by similarity)

Literature: PMID:25727742
